Organism: Homo sapiens

Steps, following the curated links (steps without a link are placed after those that make their inputs):

1. SHPRH binds monoUb-K164-PCNA, RAD6:RAD18, UBE2V2:Ub:UBE2N
At stalled replication forks, the E3 ubiquitin ligase SHPRH interacts with PCNA monoubiquitinated at lysine-164 (monoUb-K164-PCNA), the RAD18:UBE2B complex (RAD18:RAD6 complex), and the Ub:UBE2N:UBE2V2 complex (UBC13:MMS2 complex with ubiquitin conjugated to UBC13) (Unk et al. 2006, Motegi et al. 2006, Motegi et al. 2008).
Inputs: Ub:UBC13:MMS2 + RAD18:UBE2B + SHPRH + MonoUb:K164-PCNA homotrimer
Outputs: SHPRH:monoUb:K164-PCNA:RAD18:UBE2B:Ub:UBE2N:UBE2V2
Location: nucleoplasm
Where:
  Ub:UBC13:MMS2 = complex of UBE2V2, Ub:UBC13
  Ub:UBC13 = complex of Ubiquitin, Ub-C87-UBE2N
  Ubiquitin = any of RPS27A(1-76), UBA52(1-76), UBB(1-76), UBB(77-152), UBB(153-228), UBC(1-76), UBC(77-152), UBC(153-228), UBC(229-304), UBC(305-380), UBC(381-456), UBC(457-532), UBC(533-608), UBC(609-684)
  Ub-C87-UBE2N: with S-(glycyl)-L-cysteine (Cys-Gly) at 87
  RAD18:UBE2B = complex of RAD18 homodimer, 2 UBE2B
  RAD18 homodimer = complex of 2 RAD18
  MonoUb:K164-PCNA homotrimer = complex of 2 PCNA, MonoUb:K164-PCNA
  MonoUb:K164-PCNA = complex of MonoUb-K164-PCNA, Ubiquitin
  MonoUb-K164-PCNA: with ubiquitinylated lysine at 164
  SHPRH:monoUb:K164-PCNA:RAD18:UBE2B:Ub:UBE2N:UBE2V2 = complex of Ub:UBC13:MMS2, RAD18:UBE2B, SHPRH, MonoUb:K164-PCNA homotrimer
PMID: 17108083, 18719106, 17130289
Followed by: step 2

2. SHPRH polyubiquitinates monoubiquitinated PCNA
In response to a stalled replication fork, SHPRH polyubiquitinates lysine-164 of PCNA that has already been monoubiquitinated on lysine-164 by RAD18:UBE2B (RAD18:RAD6) (Unk et al. 2006, Motegi et al. 2006, Motegi et al. 2008). The ubiquitin donor is the E2 complex UBE2N:UBE2V2 (UBC13:MMS2) containing ubiquitin conjugated to UBE2N. The resulting polyubiquitin chain contains lysine-63 (K63) linkages and appears to change the repair process from translesion synthesis (TLS) to template switching (TS). SHPRH interacts directly with PCNA, RAD18:UBE2B, and UBE2N:UBE2V2.
Inputs: 8 Ub:UBC13:MMS2 + SHPRH:monoUb:K164-PCNA:RAD18:UBE2B:Ub:UBE2N:UBE2V2
Outputs: RAD18:UBE2B + K63polyUb-K164-PCNA homotrimer + SHPRH + 9 UBC13:MMS2
Location: nucleoplasm
Catalyst: SHPRH:monoUb:K164-PCNA:RAD18:UBE2B:Ub:UBE2N:UBE2V2, ubiquitin protein ligase activity (active unit: SHPRH) (EC 2.3.2.-)
Where:
  K63polyUb-K164-PCNA homotrimer = complex of 3 K63polyUb-K164-PCNA
  K63polyUb-K164-PCNA: with ubiquitinylated lysine at 164
  UBC13:MMS2 = complex of UBE2N(1-152), UBE2V2
PMID: 17108083, 18719106, 17130289

3. HLTF binds monoUb-K164-PCNA, RAD6:RAD18, UBE2V2:Ub:UBE2N
At stalled replication forks, the E3 ubiquitin ligase HLTF interacts with PCNA monoubiquitinated at lysine-164 (monoUb-K164-PCNA), the RAD18:UBE2B complex (RAD18:RAD6 complex), and the Ub:UBE2N:UBE2V2 complex (UBC13:MMS2 complex with ubiquitin conjugated to UBC13) (Unk et al. 2008, Motegi et al. 2008, MacKay et al. 2009).
Inputs: Ub:UBC13:MMS2 + RAD18:UBE2B + MonoUb:K164-PCNA homotrimer + HLTF
Outputs: HLTF:monoUb:K164-PCNA:RAD18:UBE2B:Ub:UBE2N:UBE2V2
Location: nucleoplasm
Where:
  HLTF:monoUb:K164-PCNA:RAD18:UBE2B:Ub:UBE2N:UBE2V2 = complex of Ub:UBC13:MMS2, RAD18:UBE2B, MonoUb:K164-PCNA homotrimer, HLTF
PMID: 19723507, 18719106, 18316726
Followed by: step 4

4. HLTF polyubiquitinates monoubiquitinated PCNA
In response to a stalled replication fork, HLTF polyubiquitinates lysine-164 of PCNA that has already been monoubiquitinated on lysine-164 by RAD18:UBE2B (RAD18:RAD6) (Unk et al. 2008, Motegi et al. 2008, MacKay et al. 2009, Achar et al. 2015). The ubiquitin donor is the E2 complex UBE2N:UBE2V2 (UBC13:MMS2) containing ubiquitin conjugated to UBE2N. The resulting polyubiquitin chain contains lysine-63 (K63) linkages and appears to change the repair process from translesion synthesis (TLS) to template switching (TS). HLTF interacts directly with PCNA, RAD18:UBE2B, and UBE2N:UBE2V2. HLTF and SHPRH are not completely redundant: HLTF is involved in repair of DNA lesions created by ultraviolet light while SHPRH is involved in repair of lesions created by methylmethane sulfonate (Lin et al. 2011). Despite the polyubiquitination activity of HLTF, in vivo HLTF appears to increase monoubiquitination of PCNA (Lin et al. 2011).
Inputs: HLTF:monoUb:K164-PCNA:RAD18:UBE2B:Ub:UBE2N:UBE2V2 + 8 Ub:UBC13:MMS2
Outputs: RAD18:UBE2B + K63polyUb-K164-PCNA homotrimer + 9 UBC13:MMS2 + HLTF
Location: nucleoplasm
Catalyst: HLTF:monoUb:K164-PCNA:RAD18:UBE2B:Ub:UBE2N:UBE2V2, ubiquitin protein ligase activity (active unit: HLTF) (EC 2.3.2.-)
PMID: 19723507, 18719106, 26350214, 21396873, 18316726

5. RNF144A binds PRKDC and Ubiquitin:UBE2L3
The ubiquitin E3 ligase RNF144A located on endosomal membranes (Ho et al. 2015) binds the catalytic subunit of DNA-dependent protein kinase (PRKDC, DNA-PKcs) and the E2-ubiquitin conjugate UBE2L3:Ubiquitin (UBCH7:Ubiquitin) located in the cytoplasm (Ho et al. 2014).
Inputs: RNF144A [endosome membrane] + Ub:UBE2L3 [cytosol] + PRKDC [cytosol]
Outputs: RNF144A:PRKDC:Ub:UBE2L3 [cytosol]
Where:
  Ub:UBE2L3 = complex of Ub-C86-UBE2L3, ubiquitin
  Ub-C86-UBE2L3: with S-(glycyl)-L-cysteine (Cys-Gly) at 86
  ubiquitin = any of RPS27A(1-76), UBA52(1-76), UBB(1-76), UBB(77-152), UBB(153-228), UBC(1-76), UBC(77-152), UBC(153-228), UBC(229-304), UBC(305-380), UBC(381-456), UBC(457-532), UBC(533-608), UBC(609-684)
  RNF144A:PRKDC:Ub:UBE2L3 = complex of RNF144A, Ub:UBE2L3, PRKDC
PMID: 24979766, 26216882
Followed by: step 6

6. RNF144A polyubiquitinates PRKDC
The ubiquitin E3 ligase RNF144A transfers ubiquitin from the E2-ubiquitin conjugate UBE2L3:Ubiquitin to an unknown residue of PRKDC (DNA-PKcs, the catalytic subunit of DNA-dependent protein kinase) (Ho et al. 2014). RNF144A polyubiquitinates PRKDC with lysine-48 linked ubiquitin, leading to proteasomal degradation of PRKDC. Expression of RNF144A is activated by TP53 (p53) and the degradation of PRKDC caused by RNF144A may be pro-apoptotic (Ho et al. 2014). RNF144A contains a transmembrane domain that localizes RNF144A to endosomal membranes (Ho et al. 2015).
Inputs: 2 Ub:UBE2L3 [cytosol] + RNF144A:PRKDC:Ub:UBE2L3 [cytosol]
Outputs: RNF144A [endosome membrane] + K48polyUb-PRKDC [cytosol] + 3 UBE2L3 [cytosol]
Catalyst: RNF144A:PRKDC:Ub:UBE2L3 [cytosol], ubiquitin protein ligase activity (active unit: RNF144A) (EC 2.3.2.-)
Where:
  K48polyUb-PRKDC: with ubiquitinylated lysine
PMID: 24979766, 26216882

7. RNF181 binds BCL10 and Ubiquitin:E2
The ubiquitin E3 ligase RNF181 interacts with activated (phosphorylated) CARD11, BCL10, and the E2-ubiquitin conjugate (UBE2D1, UBE2D2, UBE2D3, UBE2B, UBE2E1, or UBE2N) (Pedersen et al. 2015).
Inputs: Bcl10 [cytosol] + RNF181 [cytoplasm] + Ub:UBE2D1,UBE2D2,UBE2D3, UBE2E1,UBE2N [cytosol]
Outputs: RNF181:BCL10:Ub:E2 [cytoplasm]
Where:
  Ub:UBE2D1,UBE2D2,UBE2D3, UBE2E1,UBE2N = complex of Ub-UBE2D1,2,3,UBE2E1,UBE2N, ubiquitin
  Ub-UBE2D1,2,3,UBE2E1,UBE2N = any of Ub-C85-UBE2D1, Ub-C85-UBE2D2, Ub-C85-UBE2D3, Ub-C131-UBE2E1, Ub-C87-UBE2N
  Ub-C85-UBE2D1: with S-(glycyl)-L-cysteine (Cys-Gly) at 85
  Ub-C85-UBE2D2: with S-(glycyl)-L-cysteine (Cys-Gly) at 85
  Ub-C85-UBE2D3: with S-(glycyl)-L-cysteine (Cys-Gly) at 85
  Ub-C131-UBE2E1: with S-(glycyl)-L-cysteine (Cys-Gly) at 131
  RNF181:BCL10:Ub:E2 = complex of Bcl10, RNF181, Ub:UBE2D1,UBE2D2,UBE2D3, UBE2E1,UBE2N
PMID: 26711259
Followed by: step 8

8. RNF181 polyubiquinates BCL10
The ubiquitin E3 ligase RNF181 transfers ubiquitin from the E2-ubiquitin conjugate (UBE2D1, UBE2D2, UBE2D3, UBE2E1, UBE2B, or UBE2N) to BCL10 (Pedersen et al. 2015). RNF181, which can interact with CARD11, appears to act on BCL10 before BCL10 is recruited to activated (phosphorylated) CARD11. The resulting lysine-48 polyubiquitinated BCL10 is degraded by the proteasome, resulting in attenuation of T cell receptor signaling downstream of CARD11 (Pedersen et al. 2015).
Inputs: RNF181:BCL10:Ub:E2 [cytoplasm] + 2 Ub:UBE2D1,UBE2D2,UBE2D3, UBE2E1,UBE2N [cytosol]
Outputs: 3 UBE2D1,UBE2D2,UBE2D3,UBE2E1,UBE2N [cytosol] + K48polyUb-BCL10 [cytosol] + RNF181 [cytoplasm]
Catalyst: RNF181:BCL10:Ub:E2 [cytoplasm], ubiquitin protein ligase activity (active unit: RNF181) (EC 2.3.2.-)
Where:
  UBE2D1,UBE2D2,UBE2D3,UBE2E1,UBE2N = any of UBE2D1, UBE2D2, UBE2D3, UBE2E1, UBE2N(1-152)
  K48polyUb-BCL10: with ubiquitinylated lysine
PMID: 26711259

9. PEX2:PEX10:PEX12 binds PEX5S,L (in PEX5S:PEX13:PEX14) and Ub:UBE2D1,2,3
A RING E3 ubiquitin ligase complex containing PEX10, PEX12, and PEX2 ubiquitinates PEX5L. The PEX2:PEX10:PEX12 complex is believed to bind an activated E2-ubiquitin conjugate (one of Ub:UBE2D1, Ub:UBE2D2, Ub:UBE2D3) and PEX5L in a complex that also contains PEX13 and PEX14 (Chang et al. 1999, Carvalho et al. 2007, Grou et al. 2008, Grou et al. 2009, Okumoto et al. 2011). The short isoform of PEX5, PEX5S, is inferred to undergo the same reaction.
Inputs: PEX5S,L:PEX13:PEX14:PEX2:PEX10:PEX12 [peroxisomal membrane] + Ub:UBE2D1,2,3 [cytosol]
Outputs: PEX2:PEX10:PEX12:PEX5S,L:Ub:UBE2D1,2,3:PEX13:PEX14 [peroxisomal membrane]
Where:
  PEX5S,L:PEX13:PEX14:PEX2:PEX10:PEX12 = complex of PEX5S,L, PEX2:PEX10:PEX12, PEX13:PEX14
  PEX5S,L = any of PEX5 isoform L, PEX5 isoform S
  PEX2:PEX10:PEX12 = complex of PEX2, PEX10, PEX12
  PEX13:PEX14 = complex of PEX13, PEX14
  Ub:UBE2D1,2,3 = complex of Ub-C85-UBE2D1,2,3, ubiquitin
  Ub-C85-UBE2D1,2,3 = any of Ub-C85-UBE2D1, Ub-C85-UBE2D2, Ub-C85-UBE2D3
  PEX2:PEX10:PEX12:PEX5S,L:Ub:UBE2D1,2,3:PEX13:PEX14 = complex of PEX5S,L:PEX13:PEX14:PEX2:PEX10:PEX12, Ub:UBE2D1,2,3
PMID: 21554508, 10562279, 17726030, 19208625, 18359941
Follows, from another pathway: Cargo of PEX5S,L translocates from the cytosol to the peroxisomal matrix
Followed by: step 10

10. PEX2:PEX10:PEX12 monoubiquitinates PEX5S,L at cysteine-11
The RING-type E3 ubiquitin ligase sub-complex PEX2:PEX10:PEX12 catalyzes the transfer of ubiquitin from an E2-ubiquitin conjugate (one of Ub:UBE2D1, Ub:UBE2D2, or Ub:UBE2D3) to the cysteine-11 residue of the substrate PEX5L, the peroxisomal matrix protein shuttling receptor (Carvalho et al. 2007; Grou et al. 2008, Okumoto et al. 2011, Sargent et al. 2016, inferred from yeast in Dodt and Gould 1996). The thiol ester bond between ubiquitin and the cysteine residue of PEX5 is unusual among ubiquitin substrates, which usually have isopeptide bonds between ubiquitin and a lysine residue. Monoubiquitination of PEX5 at cysteine-11 is an integral and mandatory step in the PEX5-mediated peroxisomal protein transport pathway; in its absence, PEX5 cannot be extracted from the peroxisomal membrane docking/translocation machinery (the peroxisomal protein translocon), and thus transport of newly synthesized peroxisomal matrix proteins to the organelle matrix stops (Grou et al. 2009). In addition to monoubiquitinating PEX5 during peroxisomal protein import, the PEX2:PEX10:PEX12 complex has also been implicated in pexophagy, a type of selective autophagy targeting peroxisomes. Pexophagy seems to be triggered mainly by ubiquitination of PEX5, which, in this case, can occur either at its cysteine-11 or lysine-209 residues, but ubiquitination of ABCD3 (also known as PMP70) and other peroxisomal membrane proteins may also be involved (Zhang et al. 2015, inferred from mouse in Nordgren et al. 2015, Sargent et al. 2016).
Inputs: PEX2:PEX10:PEX12:PEX5S,L:Ub:UBE2D1,2,3:PEX13:PEX14 [peroxisomal membrane]
Outputs: PEX2:PEX10:PEX12:Ub:PEX5S,L:PEX13:PEX14 [peroxisomal membrane] + UBE2D1,2,3 [cytosol]
Catalyst: PEX2:PEX10:PEX12:PEX5S,L:Ub:UBE2D1,2,3:PEX13:PEX14 [peroxisomal membrane], ubiquitin protein ligase activity (EC 2.3.2.-)
Where:
  PEX2:PEX10:PEX12:Ub:PEX5S,L:PEX13:PEX14 = complex of Ub:PEX5S,L, PEX2:PEX10:PEX12, PEX13:PEX14
  Ub:PEX5S,L = any of Ub:PEX5L, Ub:PEX5S
  Ub:PEX5L = complex of Ub-C11-PEX5L, ubiquitin
  Ub-C11-PEX5L: with S-(glycyl)-L-cysteine (Cys-Gly) at 11
  Ub:PEX5S = complex of Ub-C11-PEX5S, ubiquitin
  Ub-C11-PEX5S: with S-(glycyl)-L-cysteine (Cys-Gly) at 11
  UBE2D1,2,3 = any of UBE2D1, UBE2D2, UBE2D3
PMID: 27597759, 21554508, 26344566, 26086376, 17726030, 19208625, 8991089, 18359941, 24662292
Leads on, in another pathway, to: PEX2:PEX10:PEX12:Ub:PEX5S,L:PEX13:PEX14 binds PEX1:PEX6:PEX26 and ZFAND6

11. US11:HLA binds DERL1:TMEM129:Ub:UBE2J2,UBE2K:VIMP:VCP
The human cytomegalovirus US11 protein interacts with a MHC class I heavy chain and recruits the heavy chain to the TMEM129 E3 ubiquitin ligase complex comprising TMEM129, its cognate E2 conjugases UBE2J2 and UBE2K, and the VCP complex (VCP:VIMP) via the rhomboid pseudo-protease DERL1 (van de Weijer et al. 2014, van den Boomen et al. 2014, Flierman 2006, Lilley et al. 2004, Ye et al. 2004, Ye et al. 2001).
Inputs: TMEM129:DERL1:VIMP:VCP:Ub:UBE2J2 + US11:HLA
Outputs: US11:HLA:TMEM129:DERL1:VIMP:VCP:Ub:UBE2J2
Location: endoplasmic reticulum membrane
Where:
  TMEM129:DERL1:VIMP:VCP:Ub:UBE2J2 = complex of DERL1, VCP, Ub:UBE2J2, VIMP (SELENOS), TMEM129
  Ub:UBE2J2 = complex of Ub-C-UBE2J2, ubiquitin
  Ub-C-UBE2J2: with S-(glycyl)-L-cysteine (Cys-Gly)
  US11:HLA = complex of HLA A-2,A-3,B-60, US11
  HLA A-2,A-3,B-60 = any of HLA-A A-3, HLS-B60 (HLA-B)
  US11:HLA:TMEM129:DERL1:VIMP:VCP:Ub:UBE2J2 = complex of TMEM129:DERL1:VIMP:VCP:Ub:UBE2J2, US11:HLA
PMID: 25030448, 16868077, 11740563, 24807418, 15215855, 15215856

12. TMEM129 polyubiquitinates HLA (MHC class I heavy chain) bound to cytomegalovirus US11
The E3 ubiquitin ligase TMEM129 transfers ubiquitin from the E2 ubiquitin conjugases UBE2J2 and UBE2K to a MHC class I heavy chain bound by the human cytomegalovirus US11 protein (van de Weijer et al. 2014, van den Boomen et al. 2014, Flierman et al. 2006, reviewed in van den Boomen and Lehner 2015). TMEM129 is located in the endoplasmic reticulum membrane in a complex containing DERL1, UBE2J2 and UBE2K, VIMP and VCP. After polyubiquitination, MHC class I heavy chain is retrotranslocated by the AAA ATPase VCP to the cytosol (Ye et al. 2001) where it is deglycosylated by NGLYI and degraded by the proteasome (Wiertz et al. 1996). US11 is released after the reaction and, if unable to bind another MHC I heavy chain, US11 is ubiquitinated by the HRD1-SEL1L E3 ubiquitin ligase complex and itself degraded by the proteasome (van den Boomen et al. 2014). This self-regulatory loop allows the amount of US11 in the cell to be buffered against the amount of MHC I molecules.
Inputs: 2 Ub:UBE2J2 + US11:HLA:TMEM129:DERL1:VIMP:VCP:Ub:UBE2J2
Outputs: K48polyUb-HLA A-2,A-3,B-60 + 2 UBE2J2-1 + TMEM129:DERL1:VIMP:VCP:UBE2J2 + US11
Location: endoplasmic reticulum membrane
Catalyst: US11:HLA:TMEM129:DERL1:VIMP:VCP:Ub:UBE2J2, ubiquitin protein ligase activity (active unit: TMEM129) (EC 2.3.2.-)
Where:
  K48polyUb-HLA A-2,A-3,B-60 = any of K48polyUb-HLA-A A-2, K48polyUb-HLA-B B-60
  K48polyUb-HLA-A A-2: with ubiquitinylated lysine
  K48polyUb-HLA-B B-60: with ubiquitinylated lysine
  TMEM129:DERL1:VIMP:VCP:UBE2J2 = complex of DERL1, VCP, UBE2J2-1, VIMP (SELENOS), TMEM129
PMID: 25030448, 11740563, 26210183, 24807418, 8625414, 15215856, 15215855

13. RNF152 binds RRAGA:GDP and Ubiquitin:UBE2D3
The ubiquitin E3 ligase RNF152 located in the lysosomal membrane (Zhang et al. 2010) binds GDP-bound RRAGA and the E2-ubiquitin conjugate UBE2N:Ubiquitin prior to ubiquitinating RRAGA (Deng et al. 2015), RNF152, like many E3 ligases, can also autoubiquitinate (Zhang et al. 2010).
Inputs: Ub:UBE2N [cytosol] + RNF152 [lysosomal membrane] + RRAGA:GDP [cytosol]
Outputs: RNF152:RRAGA:GDP:Ub:UBE2N [lysosomal membrane]
Where:
  Ub:UBE2N = complex of Ub-C87-UBE2N, ubiquitin
  RRAGA:GDP = complex of GDP, RRAGA
  RNF152:RRAGA:GDP:Ub:UBE2N = complex of Ub:UBE2N, RNF152, RRAGA:GDP
PMID: 25936802, 21203937
Followed by: step 14

14. RNF152 polyubiquitinates RRAGA
When the cellular concentration of amino acids is low, the ubiquitin E3 ligase RNF152 (Zhang et al. 2010) transfers ubiquitin from the E2-ubiquitin conjugate UBE2N:Ubiquitin to RRAGA (RagA GTPase) (Deng et al. 2015). RNF152 polyubiquitinates RRAGA with lysine-63 linked ubiquitin, which recruits GATOR1, an inhibitor of RRAGA. The inhibition of RRAGA, in turn, inhibits mTORC1 thereby regulating activity of mTORC1 in response to amino acids (Deng et al. 2015). RNF152 is located in the lysosomal membrane and can autoubiquitinate (Zhang et al. 2010).
Inputs: RNF152:RRAGA:GDP:Ub:UBE2N [lysosomal membrane] + 11 Ub:UBE2N [cytosol]
Outputs: K63polyUb-K142,K220,K230,K244-RRAGA:GDP [cytosol] + 12 UBE2N(1-152) [cytosol] + RNF152 [lysosomal membrane]
Catalyst: RNF152:RRAGA:GDP:Ub:UBE2N [lysosomal membrane], ubiquitin protein ligase activity (active unit: RNF152) (EC 2.3.2.-)
Where:
  K63polyUb-K142,K220,K230,K244-RRAGA:GDP = complex of K63polyUb-K142,K220,K230,K244-RRAGA, GDP
  K63polyUb-K142,K220,K230,K244-RRAGA: with ubiquitinylated lysine at 142, ubiquitinylated lysine at 220, ubiquitinylated lysine at 230, ubiquitinylated lysine at 244
PMID: 25936802, 21203937

15. RNF20:RNF40 binds PAF complex, Ubiquitin:UBE2A,B (Ubiquitin:RAD6), WAC and Histone H2B
The ubiquitin E3 ligase complex RNF20:RNF40 (also known as Bre1 in Saccharomyces cerevisiae) interacts with the PAF complex and the E2-ubiquitin conjugate UBE2A,B:Ubiquitin (RAD6:Ubiquitin in Saccharomyces cerevisiae) (Zhu et al. 2005, Kim et al. 2009, Hahn et al. 2012, Foglizzo et al. 2016). The complex binds nucleosomal histone H2B after which RNF20:RNF40 monoubiquitinates histone H2B (Zhu et al. 2005, Kim et al. 2009). RNF20:RNF40 also binds WAC, which targets RNF20:RNF40 to the RNA polymerase II complex and promotes monoubiquitination of histone H2B (Zhang and Yu 2011).
Inputs: Ub:RAD6 + Histone HIST1H2B + RNF20:RNF40 + PAF1C + WAC
Outputs: PAF1c:WAC:RNF20:RNF40:Ub:UBE2A,B:HIST1H2B
Location: nucleoplasm
Where:
  Ub:RAD6 = complex of Ubiquitin, Ub-C88-UBE2A,B
  Ub-C88-UBE2A,B = any of Ub-C88-UBE2A, Ub-C88-UBE2B
  Ub-C88-UBE2A: with S-(glycyl)-L-cysteine (Cys-Gly) at 88
  Ub-C88-UBE2B: with S-(glycyl)-L-cysteine (Cys-Gly) at 88
  Histone HIST1H2B = any of HIST1H2BA (H2BC1), HIST1H2BB (H2BC3), HIST1H2BC (H2BC4), HIST1H2BD (H2BC5), HIST1H2BH (H2BC9), HIST1H2BJ, HIST1H2BK, HIST1H2BL, HIST1H2BM, HIST1H2BN, HIST1H2BO
  RNF20:RNF40 = complex of 2 RNF20, 2 RNF40
  PAF1C = complex of PAF1, RTF1, CDC73, CTR9, WDR61 (SKIC8), LEO1
  PAF1c:WAC:RNF20:RNF40:Ub:UBE2A,B:HIST1H2B = complex of Ub:RAD6, Histone HIST1H2B, RNF20:RNF40, PAF1C, WAC
PMID: 27569044, 16307923, 19410543, 21329877, 22021426
Followed by: step 16

16. RNF20:RNF40 monoubiquitinates Histone H2B
The ubiquitin E3 ligase complex RNF20:RNF40 interacts with the PAF complex (Kim et al. 2009) that is associated with RNA polymerase II via WAC (Zhang and Yu 2011) at transcriptionally active genes (Zhe et al. 2005). RNF20:RNF40 monoubiquitinates nucleosomal histone H2B on lysine-120 (lysine-121 of the unprocessed histone H2B) using UBE2A,B:Ubiquitin as the ubiquitin donor (Zhu et al. 2005, Kim et al. 2009, Zhang and Yu 2011, Zhang et al. 2014, Dickson et al. 2016). Monoubiquitination of histone H2B leads to methylation of lysine-4 and lysine-79 of histone H3, marks of active chromatin (Zhu et al. 2005). Arsenite binds the RING domains of RNF20 and RNF40 and inhibits the ubiquitination of histone H2B (Zhang et al. 2014).
Inputs: PAF1c:WAC:RNF20:RNF40:Ub:UBE2A,B:HIST1H2B
Outputs: UBE2A,B + HIST1H2BA-D,H,J-O + RNF20:RNF40 + PAF1C + WAC
Location: nucleoplasm
Catalyst: PAF1c:WAC:RNF20:RNF40:Ub:UBE2A,B:HIST1H2B, ubiquitin protein ligase activity (active unit: RNF20:RNF40) (EC 2.3.2.-)
Where:
  UBE2A,B = any of UBE2A, UBE2B
  HIST1H2BA-D,H,J-O = any of Ub-HIST1H2BA (H2BC1), Ub-HIST1H2BB (H2BC3), Ub-HIST1H2BC (H2BC4), Ub-HIST1H2BD (H2BC5), Ub-HIST1H2BH (H2BC9), Ub-HIST1H2BJ, Ub-HIST1H2BK, Ub-HIST1H2BL, Ub-HIST1H2BM, Ub-HIST1H2BN, Ub-HIST1H2BO
  Ub-HIST1H2BA (H2BC1): with ubiquitinylated lysine at 120
  Ub-HIST1H2BB (H2BC3): with ubiquitinylated lysine at 120
  Ub-HIST1H2BC (H2BC4): with ubiquitinylated lysine at 120
  Ub-HIST1H2BD (H2BC5): with ubiquitinylated lysine at 120
  Ub-HIST1H2BH (H2BC9): with ubiquitinylated lysine at 120
  Ub-HIST1H2BJ: with ubiquitinylated lysine at 120
  Ub-HIST1H2BK: with ubiquitinylated lysine at 120
  Ub-HIST1H2BL: with ubiquitinylated lysine at 120
  Ub-HIST1H2BM: with ubiquitinylated lysine at 120
  Ub-HIST1H2BN: with ubiquitinylated lysine at 120
  Ub-HIST1H2BO: with ubiquitinylated lysine at 120
PMID: 27798111, 25170678, 16307923, 19410543, 21329877

Members (56): BCL10, CDC73, CTR9, DERL1, H2BC1, H2BC11, H2BC12, H2BC13, H2BC14, H2BC15, H2BC17, H2BC3, H2BC4, H2BC5, H2BC9, HLA-A, HLA-B, HLTF, LEO1, PAF1, PCNA, PEX10, PEX12, PEX13, PEX14, PEX2, PEX5, PRKDC, RAD18, RNF144A, RNF152, RNF181, RNF20, RNF40, RPS27A, RRAGA, RTF1, SELENOS, SHPRH, SKIC8, TMEM129, UBA52, UBB, UBC, UBE2A, UBE2B, UBE2D1, UBE2D2, UBE2D3, UBE2E1, UBE2J2, UBE2L3, UBE2N, UBE2V2, VCP, WAC
Human herpesvirus 5 strain AD169 genes: US11

These steps make up the pathway: E3 ubiquitin ligases ubiquitinate target proteins
Reactome R-HSA-8866654; GO: protein ubiquitination (GO:0016567)

Parent pathway: Protein ubiquitination

E3 ubiquitin ligases catalyze the transfer of an ubiquitin from an E2-ubiquitin conjugate to a target protein. Generally, ubiquitin is transferred via formation of an amide bond to a particular lysine residue of the target protein, but ubiquitylation of cysteine, serine and threonine residues in a few targeted proteins has also been demonstrated (reviewed in McDowell and Philpott 2013, Berndsen and Wolberger 2014). Based on protein homologies, families of E3 ubiquitin ligases have been identified that include RING-type ligases (reviewed in Deshaies et al. 2009, Metzger et al. 2012, Metzger et al. 2014), HECT-type ligases (reviewed in Rotin et al. 2009, Metzger et al. 2012), and RBR-type ligases (reviewed in Dove et al. 2016). A subset of the RING-type ligases participate in CULLIN-RING ligase complexes (CRLs which include SCF complexes, reviewed in Lee and Zhou 2007, Genschik et al. 2013, Skaar et al. 2013, Lee et al. 2014).
Some E3-E2 combinations catalyze mono-ubiquitination of the target protein (reviewed in Nakagawa and Nakayama 2015). Other E3-E2 combinations catalyze conjugation of further ubiquitin monomers to the initial ubiquitin, forming polyubiquitin chains. (It may also be possible for some E3-E2 combinations to preassemble polyubiquitin and transfer it as a unit to the target protein.) Ubiquitin contains several lysine (K) residues and a free alpha amino group to which further ubiquitin can be conjugated. Thus different types of polyubiquitin are possible: K11 linked polyubiquitin is observed in endoplasmic reticulum-associated degradation (ERAD), K29 linked polyubiquitin is observed in lysosomal degradation, K48 linked polyubiquitin directs target proteins to the proteasome for degradation, whereas K63 linked polyubiquitin generally acts as a scaffold to recruit other proteins in several cellular processes, notably DNA repair (reviewed in Komander et al. 2009).
PMID: 17588513, 22389392, 23657496, 23747565, 23912815, 26085183, 23624913, 19754430, 23732108, 27312108, 19489725, 24699078, 19436320